(-)-Camphor (cpd00602) in ModelSEED biochemistry

formula C10H16O, charge 0, mass 152.0; SMILES CC1(C)[C@H]2CC[C@]1(C)C(=O)C2; InChIKey DSSYKIVIOFKYAU-OIBJUYFYSA-N

Synonyms: ()-bornan-2-one; (-)-bornan-2-one; (1S)-(-)-camphor; (1S,4S)-1,7,7-trimethylbicyclo[2.2.1]heptan-2-one; (1S,4S)-camphor; (S)-camphor; 1,7,7-trimethylbicyclo[2.2.1]heptan-2-one; 2-bornanone

KEGG C00809, C18369; MetaCyc --CAMPHOR, Camphor; ChEBI 15397, 36773

Formed in:
- NAD + Borneol <=> NADH + H+ + (-)-Camphor (rxn02111, EC 1.1.1.227)
- NAD + (-)-Borneol <=> NADH + H+ + (-)-Camphor (rxn39372, EC 1.1.1.227)
- NAD + (1S,2R,4S)-borneol <=> NADH + H+ + (-)-Camphor (rxn49455)
Consumed in:
- O2 + 2 H+ + (-)-Camphor + Reduced-Putidaredoxins <=> H2O + (-)-3-exo-hydroxycamphor + Oxidized-Putidaredoxins (rxn23341, EC 1.14.15.1)
- O2 + 2 H+ + (-)-Camphor + 2 Reduced-Putidaredoxins <=> H2O + (-)-3-exo-hydroxycamphor + 2 Oxidized-Putidaredoxins (rxn45420)